iJN1463: Cell Envelope Biosynthesis, O antigen Biosynthesis
Organism: Pseudomonas putida KT2440
15 reactions and 14 genes.

reaction | equation | compartment | EC | gene rule | PMID
G1PACT: Glucosamine-1-phosphate N-acetyltransferase | Acetyl-CoA + D-Glucosamine 1-phosphate → N-Acetyl-D-glucosamine 1-phosphate + Coenzyme A + H+ | cytosol | 2.3.1.4, 2.3.1.157 | glmU | -
UAGDP: UDP-N-acetylglucosamine diphosphorylase | N-Acetyl-D-glucosamine 1-phosphate + H+ + UTP → Diphosphate + UDP-N-acetyl-D-glucosamine | cytosol | 2.7.7.23 | glmU | -
UACGAMDH2: UDP D GlcNAc 4 6 dehydratase | UDP-N-acetyl-D-glucosamine → H2O + UDP 2 acetamido 2 6 dideoxy D xylo 4 hexulose | cytosol | - | wbpM | -
UKQUIVORx: UDP 2 acetamido 2 6 dideoxy D xylo 4 hexulose | H+ + Nicotinamide adenine dinucleotide - reduced + UDP 2 acetamido 2 6 dideoxy D xylo 4 hexulose → Nicotinamide adenine dinucleotide + UDP 2 acetamido 2 deoxy D quinovose | cytosol | - | wbpV | -
UQUIVOT: UDP 2 acetamido 2 deoxy D quinovoseundecaprenylphosphate transferase | Undecaprenyl phosphate + UDP 2 acetamido 2 deoxy D quinovose → UMP + Undecaprenyl diphospho 2 acetamido 2 deoxy D quinovose | cytosol | - | wbpL | -
OSKTabcpp: O specific antigen  B band  Pputida transport via ABC system  periplasm | ATP [cytosol] + H2O [cytosol] + Undecaprenyl diphospho 2 acetamido 2 deoxy D quinovose [cytosol] → ADP [cytosol] + H+ [cytosol] + Phosphate [cytosol] + Undecaprenyl diphospho 2 acetamido 2 deoxy D quinovose [periplasm] | several | - | PP_1778 and PP_1779 | -
PLPSLpp: Pseudomonas LPS O antigen ligase  periplasm | Lipopolysaccharide core Pputida + Undecaprenyl diphospho 2 acetamido 2 deoxy D quinovose → H+ + Lipopolysacharide LPS from P putida KT2440 + Undecaprenyl diphosphate | periplasm | - | wzy | -
PLPSabctex: P putida exopolysacharide LPS   transport via ABC system  periplasm to extracellular | ATP [cytosol] + H2O [cytosol] + Lipopolysacharide LPS from P putida KT2440 [periplasm] → ADP [cytosol] + H+ [cytosol] + Lipopolysacharide LPS from P putida KT2440 [extracellular space] + Phosphate [cytosol] | several | - | PP_0954 and lptB and PP_0955 and PP_0982 and PP_0983 | -
OSKTpp: O specific antigen  B band  Pputida transport via flipase | Undecaprenyl diphospho 2 acetamido 2 deoxy D quinovose [cytosol] → Undecaprenyl diphospho 2 acetamido 2 deoxy D quinovose [periplasm] | several | - | - | -
UKQUIVORy: UDP 2 acetamido 2 6 dideoxy D xylo 4 hexulose | H+ + Nicotinamide adenine dinucleotide phosphate - reduced + UDP 2 acetamido 2 6 dideoxy D xylo 4 hexulose → Nicotinamide adenine dinucleotide phosphate + UDP 2 acetamido 2 deoxy D quinovose | cytosol | - | wbpV | -
ACGAMT: UDP-N-acetylglucosamine:undecaprenylphosphate N-acetylglucosamine -1-phosphate transferase | UDP-N-acetyl-D-glucosamine + Undecaprenyl phosphate → UMP + Undecaprenyl diphospho N-acetyl-glucosamine | cytosol | - | wbpL | -
RHMNT1: Alpha D rhamnosyltransferase  WbpZ  Pseudomonas specific | GDP D rhamnose + Undecaprenyl diphospho N-acetyl-glucosamine → GMP + Rhamnosyl alpha 1 3 N acetyl glucosamine undecaprenyl diphosphate | cytosol | - | wbpZ | -
RHMNT2: Alpha D rhamnosyltransferase  WbpY  Pseudomonas specific | 2 GDP D rhamnose + Rhamnosyl alpha 1 3 N acetyl glucosamine undecaprenyl diphosphate → 3n Rhamnosyl alfa 1 3 N acetyl glucosamine undecaprenyl diphosphate + 2 GMP | cytosol | - | wbpY | -
UDCPPtppi: Undecaprenyl phosphate transport (cytoplasm to periplasm) | Undecaprenyl phosphate [periplasm] → Undecaprenyl phosphate [cytosol] | several | - | - | -
UDCPGT_1: Undecaprenol phosphate galactosephosphotransferase | Undecaprenyl phosphate + UDPgalactose → Undecaprenyl diphosphate galactose + UMP | cytosol | - | wbpL | -

Genes: glmU, PP_1778, PP_1779, wzy, PP_0954, lptB, PP_0955, PP_0982, PP_0983, wbpZ, wbpY, wbpM, wbpL, wbpV